MNXR203729: reaction in the MetaNetX namespace

Reaction: L-lysyl-[protein] + benzoate = N(6)-benzoyl-L-lysyl-[protein] + H2O
Not balanced or not checked.
Compounds:
- L-lysyl-[protein] (MNXM1091310; rheaG:9752)
- benzoate (MNXM217; chebi:16150), C7H5O2, charge -1, SMILES O=C([O-])C1=CC=CC=C1
- N(6)-benzoyl-L-lysyl-[protein] (MNXM1563535; rheaG:20154)
- H2O (WATER; mnx:WATER), H2O, charge 0, SMILES [H]O[H]

The same reaction in each source database:
- Rhea 83535: N(6)-benzoyl-L-lysyl-[protein] + NAD(+) + H2O = 2''-O-benzoyl-ADP-D-ribose + nicotinamide + L-lysyl-[protein]
